GIMAP4: innate immunity interactions
Curated in InnateDB. Organism: Homo sapiens.

APP physically associates with GIMAP4 (physical association). protein array, PMID 21832049